Pathway figure: PARP Enzyme Family and the Hallmarks of Cancer Part 1. Cell Intrinsic Hallmarks
Paper: The PARP Enzyme Family and the Hallmarks of Cancer Part 1. Cell Intrinsic Hallmarks. Máté A. Demény, et al. Cancers (Basel). 2021 May;13(9):2042. PMC8122967, F2
Text mining of the figure suggests these Homo sapiens genes: SSB, PARP3, APLF, ATM, RIF1, FEN1, XRCC1, XPA, DDB2, LIG3, BRCA1, XPC, NOP10, MRE11, TERC, PARG, BRCA2, RAD51, POT1

Caption: The role of the PARPs in protection from genetic instability. (A) Milliseconds after a DSB, PARP-1 secures an open pathway choice via protection of the HR pathway from interference by the Ku70/80 complex and by recruiting but temporarily antagonizing MRE11-containing exonuclease complexes [,,,,]. Chromatin remodelers recruited to PAR marks open the chromatin for the repair factors. Consecutively, PARP-1 facilitates the recruitment of the 53BP-RIF1 complex and NONO, suppressors of DNA resection, which enhance NHEJ. At the same time, PARP-1 stimulates the interaction of BRCA1, a governing factor of HR, with the inhibitory RAP80 complex [,,]. PARP-3 enhances the retention of the XRCC4/DNA ligase IV complex at the DSB site before the completion of NHEJ [,]. PARP-2 facilitates DNA resection, leading to a different pathway choice in favor of HR [,] TNKS1/2 facilitate the arrival of BRCA1 by recruiting and promoting chromatin remodeling through MDC1. TNKS1/2 also stabilize the BRCA1 complex through the recruitment of MERIT40 []. (B) PARylated PARP-1 or other proteins serve as a scaffold for XRCC1, DNA Polβ, FEN1, and PNKP during BER. PARP-1 directly stimulates strand replacement synthesis by Polβ and 5′-flap cleavage by FEN1 during LP-BER []. (C) PARP-1 directs DDB2 and XPC to the UV-induced lesions. Tripartite interactions between PARP1, XPA, and RPA answer for the spatio-temporal fine-tuning of the NER complex assembly. (D) TNKS1 is indispensable for the regulation of sister telomere resolution during the cell cycle. TNKS1 associates with the telomere and is K63-ubiquitylated in late S/G2 by RNF8, reinforcing telomere cohesion. (E) At stalled replication forks, PARP1 delays the activation of the DNA helicase RECQ1, postponing fork restart []. PARP-1, PARP-2, and BRCA2 cooperate to stabilize RAD51, facilitating fork reversal. Fork reversal is necessary for clearing the way for lesion repair [,]. PARP1 also recruits and, together with BRCA2, fine-tunes the exonuclease activity of MRE11, which is required for DNA resection at the reversed fork before it can be restarted [,]. (F) PARP-1, PARP-3, PARP-6, and TNKS1/2 associate with the centrosome and control its amplification, preventing the formation of supernumerary spindles. The cytokinesis regulating factor ETC2 is recruited to spindle microtubules PARylated by TNKS1 during metaphase []. PARP-1 and PARP-2 interact with CENP-A, CENP-B, and the mitotic checkpoint complex (MCC) at active centromeres to regulate the metaphase-anaphase transition [,].
